Abcc9 (splice variant 2)-Kcnj8-Kcnj11 complex
Organism: Mus musculus
Source: CORUM 5.0

Subunits:
Abcc9
Kcnj11
Kcnj8